SynGO synapse annotation of Cttn
Organism: Rattus norvegicus
Type: Gene Ontology causal activity model
Rationale: Authors used a pSuper-based siRNA construct to decrease contactin levels of primary hippocampal neurons and observed a significant decrease in the number of dendritic protrusions, suggesting that cortactin plays a role in spine formation or stability. The remaining spines were positive for F-actin and PSD95. By contrary, overexpression of cortactin induced an increase in spine length mainly attributable to increase in spine neck. Interestingly, this effect was mimicked by the overexpression of a cortactin mutant carrying only the NTA and tandem repeat domains of the protein, involved in actin polymerization. Overexpression of cortactin in aspiny inhibitory neurons also induced the small protrusions resembling filopodia, supporting the role of cortactin in spine formation. 11/8/2017 Pim - The data in this paper are rather corralational and strongly depend on the prior knowledge that "...cortactin binds to F-actin and affects actin polymerization...". However, the combined data on spine morphology and actin/cortactin localization, in my view, support the selected term 'regulation of modification of postsynaptic actin cytoskeleton (GO:1905274)'.. Experimental description: - For all constructs except W22A and W22A tandem, murine wild-type cortactin was used as template (gift of J. Thomas Par- son, University of Virginia, Charlottesville, VA). For W22A and W22A tandem the clone pJP20 was used as template. -For the generation of the short- interfering RNA construct, DNA oligonucleotides corresponding to nucleotides 300 -318 of the rat and mouse cortactin sequence were used. -Hippocampal neuron cultures were prepared from embryonic day 18 -19 rat embryos 17/11/2017 Pim - The species of the Cortactin cDNA was not explicitly stated in the paper. - rat species was selected based on the origin of the neuronal culture and the shRNA approach.
Gene products: Cttn

Annotated activities:
1. activity of Cttn [RNAi, cell-based assay, confocal microscopy, immunodetection assay, over expression analysis: PMID 14684878]
   part of: modification of postsynaptic actin cytoskeleton (occurs in hippocampal formation) [PMID 14684878]